Type: protein
Organism: Homo sapiens

Curated causal relations that act on it:
- GRK2 (G protein-coupled receptor kinase 2) up-regulates the activity of [this protein] by phosphorylation at Thr62 (PGMEGLGtDITVICP).
  Evidence (PMID 12624098; Homo sapiens, HEK-293 cell): Mutation of Thr-62 (to Ala) in PDEgamma produced a GRK2 phosphorylation-resistant mutant that was less effective in associating with GRK2 in response to epidermal growth factor and did not potentiate the stimulation of p42/p44 mitogen-activated protein kinase by this growth factor.
  Evidence (PMID 11502744; Homo sapiens, HEK-293 cell): Rod PDEγ is predominantly phosphorylated by GRK2 at the Thr-62. GRK2 is required for the stimulatory effect of rod PDEγ on both the EGF- and thrombin-dependent activation of p42/p44 MAPK
- GNAT1 (Guanine nucleotide-binding protein G(t) subunit alpha-1) down-regulates the activity of [this protein] by binding.
  Evidence (PMID 30962282; Mus musculus): In the dark, PDE6 activity is suppressed by its inhibitory γ-subunit (Pγ). Rhodopsin-catalyzed activation of the G protein, transducin, relieves this inhibition and enhances PDE6 catalysis.

Regulated entity: PDE6G
Identifier: P18545
Protein name: Rod cGMP 3',5'-cyclic phosphodiesterase subunit gamma